Organism: Aspergillus luteorubrus

Member: Highly reducing polyketide synthase ltbA, gene ltbA, UniProt P9WEH6, EC 2.3.1.-
  Cofactors: pantetheine 4'-phosphate
  Function: Highly reducing polyketide synthase; part of the gene cluster that mediates the biosynthesis of luteodienoside A, a glycosylated polyketide consisting of an unusual 1-O-beta-D-glucopyranosyl-myo-inositol (glucinol) ester of 3-hydroxy-2,2,4-trimethylocta-4,6-dienoic acid (PubMed:38425541). LtbA produces the trimethylated polyketide chain from acetyl-CoA, malonyl-CoA and S-adenosylmethionine (SAM). The ltbA carnitine O-acyltransferase (cAT) domain then uses glucinol produced by the glycosyltransferase ltbB as an offloading substrate to release luteodienoside A. Furthermore, the PKS C-methyltransferase (CMeT) domain is capable of catalysing gem-dimethylation of the 3-hydroxy-2,2,4-trimethylocta-4,6-dienoic acid intermediate, without requiring reversible product release and recapture by the cAT domain (PubMed:38425541). Since ltbA and ltbB are sufficient for the biosynthesis of luteodienoside A, the functions of the methyltransferase ltbC and the FAD-binding monooxygenase ltbD within the pathway remain obscur (PubMed:38425541).
  Evidence for the pathway: experimental (PMID:38425541)
Member: NDP-glycosyltransferase ltbB, gene ltbB, UniProt P9WEH5, EC 2.4.1.-
  Location: Membrane; Single-pass membrane protein
  Function: NDP-glycosyltransferase; part of the gene cluster that mediates the biosynthesis of luteodienoside A, a glycosylated polyketide consisting of an unusual 1-O-beta-D-glucopyranosyl-myo-inositol (glucinol) ester of 3-hydroxy-2,2,4-trimethylocta-4,6-dienoic acid (PubMed:38425541). LtbB likely serves as a glucinol synthase by transferring D-glucose to myo-inositol using NDP-glucose as a substrate (PubMed:38425541). The ltbA carnitine O-acyltransferase (cAT) domain uses glucinol produced by the glycosyltransferase ltbB as an offloading substrate to release luteodienoside A from the HR-PKS (PubMed:38425541). Since ltbA and ltbB are sufficient for the biosynthesis of luteodienoside A, the functions of the methyltransferase ltbC and the FAD-binding monooxygenase ltbD within the pathway remain obscur (PubMed:38425541).
  Evidence for the pathway: experimental (PMID:38425541)

Pathway: Secondary metabolite biosynthesis in Aspergillus luteorubrus.
